Reaction: (9Z,12Z,15Z)-hexadecatrienoyl-CoA (MNXM10466) + A (MNXM35) + 2 H2O (WATER) = (9Z,12Z)-hexadecadienoyl-CoA (MNXM10467) + AH2 (MNXM1105763) + O2 (MNXM735438)
Not balanced or not checked.

The same reaction in each source database:
- Rhea: (9Z,12Z)-hexadecadienoyl-CoA + AH2 + O2 = (9Z,12Z,15Z)-hexadecatrienoyl-CoA + A + 2 H2O

Names: acyl-CoA 15-desaturase
EC numbers: 1.14.19.13 (acyl-CoA 15-desaturase)
Source identifiers: Rhea 37599
MetaNetX MNXR167337
